2'-deamino-2'-hydroxyparomamine:oxygen 6'-oxidoreductase
KEGG reaction R10207

Equation
2'-Deamino-2'-hydroxyparomamine + Oxygen <=> 2'-Deamino-2'-hydroxy-6'-dehydroparomamine + Hydrogen peroxide

Compounds
  Oxygen (C00007, O2)
  Hydrogen peroxide (C00027, H2O2)
  2'-Deamino-2'-hydroxy-6'-dehydroparomamine (C20351, C12H22N2O8)
  2'-Deamino-2'-hydroxyparomamine (C20353, C12H24N2O8)

Substrate-product pairs
  2'-Deamino-2'-hydroxy-6'-dehydroparomamine / 2'-Deamino-2'-hydroxyparomamine (RC00450)
  Oxygen / Hydrogen peroxide (RC02755)

Pathways
  Neomycin, kanamycin and gentamicin biosynthesis (map00524)
  Biosynthesis of secondary metabolites (map01110)

Enzymes
  (EC 1.1.3.-)

Orthologs
  paromamine 6'-oxidase / 2'-deamino-2'-hydroxyparomamine 6'-oxidase (kanI, K20566)
